MNXR122150: RXN-8128.c

Reaction: hydrogen sulfide + a [methyl-Co(III) methanethiol-specific corrinoid protein] = methanethiol + a [Co(I) methanethiol-specific corrinoid protein]
Mass and charge balanced.
Compounds:
- hydrogen sulfide (MNXM1366460; chebi:29919), HS, charge -1, SMILES [H][S-]
- a [methyl-Co(III) methanethiol-specific corrinoid protein] (MNXM7530; metacycM:Methylated-MtsB-Proteins), C55H82CoN14O9*2, charge 1, SMILES [*]N[C@@H](CC1=CNC=[N+]1[Co-3]123(C)N4C5=C(C)C6=[N+]1C(=CC1=[N+]2C(=C(C)C2=[N+]3[C@@](C)([C@H]4[C@H](CC(N)=O)[C@@]5(C)CCC(=O)NC[C@@H](C)O)[C@@](C)(CC(N)=O)[C@@H]2CCC(N)=O)[C@@](C)(CC(N)=O)[C@@H]1CCC(N)=O)C(C)(C)[C@@H]6CCC(N)=O)C([*])=O
- methanethiol (MNXM652; chebi:16007), CH4S, charge 0, SMILES [H]SC([H])([H])[H]
- a [Co(I) methanethiol-specific corrinoid protein] (MNXM7546; metacycM:MtsB-Proteins), C54H79CoN14O9*2, charge 0, SMILES [*]N[C@@H](CC1=CNC=[N+]1[Co-4]123N4C5=C(C)C6=[N+]1C(=CC1=[N+]2C(=C(C)C2=[N+]3[C@@](C)([C@H]4[C@H](CC(N)=O)[C@@]5(C)CCC(=O)NC[C@@H](C)O)[C@@](C)(CC(N)=O)[C@@H]2CCC(N)=O)[C@@](C)(CC(N)=O)[C@@H]1CCC(N)=O)C(C)(C)[C@@H]6CCC(N)=O)C([*])=O
EC numbers: 2.1.1.251 (methylated-thiol--coenzyme M methyltransferase)

The same reaction in each source database:
- MetaCyc RXN-8128: methanethiol + a [Co(I) methanethiol-specific corrinoid protein] => a [methyl-Co(III) methanethiol-specific corrinoid protein] + hydrosulfide
- ModelSEED rxn24639 (RXN-8128.c): MTTL + MtsB-Proteins = H2S + Methylated-MtsB-Proteins
